Reaction: GDP + Acyl phosphatidylinositol mannoside di-mannose (tuberculosis) = GDP-alpha-D-mannose + a 1,2-diacyl-sn-glycero-3-phospho-[alpha-D-6-acyl-mannopyranosyl-(1<->6)-D-myo-inositol]
Not balanced or not checked.
Compounds:
- GDP (MNXM1103285; chebi:58189), C10H12N5O11P2, charge -3, SMILES NC1=NC2=C(N=CN2[C@@H]2O[C@H](COP(=O)([O-])OP(=O)([O-])[O-])[C@@H](O)[C@H]2O)C(=O)N1
- Acyl phosphatidylinositol mannoside di-mannose (tuberculosis) (MNXM4431; biggM:Ac1PIM2)
- GDP-alpha-D-mannose (MNXM1104188; chebi:57527), C16H23N5O16P2, charge -2, SMILES NC1=NC2=C(N=CN2[C@@H]2O[C@H](COP(=O)([O-])OP(=O)([O-])O[C@H]3O[C@H](CO)[C@@H](O)[C@H](O)[C@@H]3O)[C@@H](O)[C@H]2O)C(=O)N1
- a 1,2-diacyl-sn-glycero-3-phospho-[alpha-D-6-acyl-mannopyranosyl-(1<->6)-D-myo-inositol] (MNXM7024; chebi:88053), C18H25O19P*3, charge -1, SMILES [*]C(=O)OC[C@H](COP(=O)([O-])O[C@H]1[C@H](O)[C@@H](O)[C@H](O)[C@@H](O)[C@H]1O[C@H]1O[C@H](COC([*])=O)[C@@H](O)[C@H](O)[C@@H]1O)OC([*])=O

The same reaction in each source database:
- BiGG: GDP C10H12N5O11P2 + H+ + Acyl phosphatidylinositol mannoside di-mannose (tuberculosis) = GDP-D-mannose + Acyl phosphatidylinositol mannoside (tuberculosis)
- ModelSEED: GDP-mannose + acyl phosphatidylinositol mannoside (tuberculosis) = GDP + acyl phosphatidylinositol mannoside di-mannose (tuberculosis)

Names: Glycolipid 16-alpha-D-mannosyltransferase; G16MTM2

Source identifiers: BiGG G16MTM2, ModelSEED rxn10757
MetaNetX MNXR153654
